Participants:
- serotonin [serotonin(1+)] (inside): CHEBI:350546; formula C10H13N2O, charge 1; SMILES [NH3+]CCc1c[nH]c2ccc(O)cc12
- 2 x H(+) [hydron] (outside): CHEBI:15378; formula H, charge 1; SMILES [H+]
- serotonin [serotonin(1+)] (outside): CHEBI:350546; formula C10H13N2O, charge 1; SMILES [NH3+]CCc1c[nH]c2ccc(O)cc12
- 2 x H(+) [hydron] (inside): CHEBI:15378; formula H, charge 1; SMILES [H+]
Reaction SMILES (left to right): [NH3+]CCC1=CNC2=CC=C(O)C=C12.[H+].[H+]>>[NH3+]CCC1=CNC2=CC=C(O)C=C12.[H+].[H+]
Status: approved, transport across a membrane, chemically balanced.

Enzymes curated in Swiss-Prot (11 proteins, 5 organisms):
- Bos taurus (Bovine): SLC18A2, Synaptic vesicular amine transporter (Q27963; physiological direction left-to-right; experimental; PMID:8307150)
- Homo sapiens (Human): SLC18A1, Chromaffin granule amine transporter (P54219; physiological direction left-to-right; experimental; PMID:16326835, PMID:23337945, PMID:8643547); SLC18A2, Synaptic vesicular amine transporter (Q05940; physiological direction left-to-right; experimental; PMID:23363473, PMID:38081299, PMID:38517752, PMID:8643547); SLC18A3, Vesicular acetylcholine transporter (Q16572; experimental; PMID:25355561)
- Mus musculus (Mouse): Slc18a3, Vesicular acetylcholine transporter (O35304; by similarity); Slc18a2, Synaptic vesicular amine transporter (Q8BRU6; physiological direction left-to-right; by similarity); Slc18a1, Chromaffin granule amine transporter (Q8R090; physiological direction left-to-right; experimental; PMID:21712771)
- Rattus norvegicus (Rat): Slc18a1, Chromaffin granule amine transporter (Q01818; physiological direction left-to-right; experimental; PMID:8125935); Slc18a2, Synaptic vesicular amine transporter (Q01827; physiological direction left-to-right; experimental; PMID:1438304, PMID:25355561, PMID:8125935); Slc18a3, Vesicular acetylcholine transporter (Q62666; by similarity)
- Macaca fuscata fuscata (Japanese macaque): SLC18A3, Vesicular acetylcholine transporter (Q28487; by similarity)

Literature: PMID:27821772, PMID:7240171, PMID:8307150, PMID:1438304, PMID:23337945, PMID:25355561

These participants make up RHEA:73743: serotonin(in) + 2 H(+)(out) = serotonin(out) + 2 H(+)(in)
